Cxcl12: innate immunity interactions
Curated in InnateDB. Organism: Mus musculus.

- Cxcl12 interacts with Hmgb1 (physical association; Hmgb1 dna). solid phase assay, macrophage, bone marrow, PMID 19414537
- Relb physically interacts with Cxcl12 (physical interaction; Cxcl12 dna). chromatin immunoprecipitation assays, stromal cell, spleen, PMID 15470505